Flavonoid biosynthesis

ModelSEED model template for mycobacteria. Each reaction is followed by the functional roles that bring it into a model.

O2 + 2-Oxoglutarate + Resivit <=> 2 H2O + CO2 + Succinate + H+ + IdB 1027 (rxn03411; conditional)
O2 + 2-Oxoglutarate + Leucodelphinidin <=> 2 H2O + CO2 + Succinate + H+ + Ephdine (rxn03412; conditional)
NADPH + H+ + Leucodelphinidin <=> H2O + NADP + (+)-Gallocatechin (rxn04388; conditional)
  requires: leucoanthocyanidin reductase (EC 1.17.1.3)
O2 + 2-Oxoglutarate + Dihydrotricetin <=> H2O + CO2 + Succinate + H+ + Tricetin (rxn04406; conditional)
UDP-L-rhamnose + Prunin <=> UDP + H+ + Naringin (rxn04635; conditional)
O2 + 2-Oxoglutarate + Butin <=> CO2 + Succinate + Fustin (rxn07787; conditional)
NADP + Fisetinin-3,4-diol <=> NADPH + H+ + Fustin (rxn07789; conditional)
  requires: dihydrokaempferol 4-reductase (EC 1.1.1.219)
O2 + THC 4'-glucoside <=> H2O + Aureusidin 6-O-glucoside (rxn07798; conditional)
O2 + 2 PHC 4'-O-glucoside <=> 2 H2O + 2 Aureusidin 6-O-glucoside (rxn07800; conditional)
UDP-glucose + Hesperetin <=> UDP + H+ + Hesperetin 7-O-glucoside (rxn07811; conditional)
UDP-L-rhamnose + Hesperetin 7-O-glucoside <=> UDP + H+ + Neohesperidin (rxn07812; conditional)
NADPH + O2 + H+ + Garbanzol <=> H2O + NADP + Fustin (rxn07822; conditional)
O2 + 2-Oxoglutarate + Pinobanksin <=> H2O + CO2 + Succinate + H+ + Galangin (rxn07871; conditional)
2 NADP + (-)-Epicatechin <=> 2 NADPH + 3 H+ + IdB 1027 (rxn11671; conditional)
2 NADP + (-)-Epigallocatechin <=> 2 NADPH + 3 H+ + Ephdine (rxn11672; conditional)